MNXR156324: Efflux of 2-hydroxy-atorvastatin-acid into portal blood

Reaction: ortho-hydroxyatorvastatin (MNXM159054) [side 1] = ortho-hydroxyatorvastatin (MNXM159054) [side 2]
Mass and charge balanced. Transport between compartments.
Compounds:
- ortho-hydroxyatorvastatin (MNXM159054; chebi:169599), C33H35FN2O6, charge 0, SMILES CC(C)C1=C(C(=O)NC2=C(O)C=CC=C2)C(C2=CC=CC=C2)=C(C2=CC=C(F)C=C2)N1CCC(O)CC(O)CC(=O)O

The same reaction in each source database:
- BiGG 2HATVACIDitr: 2-hydroxy-atorvastatin-acid / ortho-hydroxy-atorvastatin acid [cytosol] = 2-hydroxy-atorvastatin-acid / ortho-hydroxy-atorvastatin acid [endoplasmic reticulum]
- BiGG 2HATVACIDtep (Efflux of 2-hydroxy-atorvastatin-acid into portal blood): 2-hydroxy-atorvastatin-acid / ortho-hydroxy-atorvastatin acid [extracellular] = 2-hydroxy-atorvastatin-acid / ortho-hydroxy-atorvastatin acid [cytosol]
- BiGG EX_2hatvacid_e (Exchange reaction for 2-hydroxy-atorvastatin-acid in portal blood): 2-hydroxy-atorvastatin-acid / ortho-hydroxy-atorvastatin acid [model boundary] = 2-hydroxy-atorvastatin-acid / ortho-hydroxy-atorvastatin acid [extracellular]
- VMH 2HATVACIDitr: 2-hydroxy-atorvastatin-acid / ortho-hydroxy-atorvastatin acid [endoplasmic reticulum] => 2-hydroxy-atorvastatin-acid / ortho-hydroxy-atorvastatin acid [cytosol]
- VMH 2HATVACIDte: 2-hydroxy-atorvastatin-acid / ortho-hydroxy-atorvastatin acid [cytosol] => 2-hydroxy-atorvastatin-acid / ortho-hydroxy-atorvastatin acid [extracellular]
- VMH 2HATVACIDtep: 2-hydroxy-atorvastatin-acid / ortho-hydroxy-atorvastatin acid [cytosol] => 2-hydroxy-atorvastatin-acid / ortho-hydroxy-atorvastatin acid [extracellular]
- VMH 2HATVACIDtepp: 2-hydroxy-atorvastatin-acid / ortho-hydroxy-atorvastatin acid [cytosol] => 2-hydroxy-atorvastatin-acid / ortho-hydroxy-atorvastatin acid [periplasm]
- VMH 2HATVACIDtex: 2-hydroxy-atorvastatin-acid / ortho-hydroxy-atorvastatin acid [extracellular] => 2-hydroxy-atorvastatin-acid / ortho-hydroxy-atorvastatin acid [periplasm]
